Increase, angiogenesis leads to Inhibit, gastric ulcer formation
Key event relationship 1473, AOP-Wiki
Upstream event: Increase, angiogenesis
Downstream event: Inhibit, gastric ulcer formation

Part of:
- Gastric ulcer formation (AOP 217)